CCR1 (C-C motif chemokine receptor 1)
Homo sapiens, CollecTRI2

Regulator class: other regulator or complex
Content: signed links from curated resources and from text mining of abstracts (ExTRI2); counts in brackets are statements of an increase or a decrease

Repressed targets (2):
- BGLAP (bone gamma-carboxyglutamate protein): GOA
- SP7 (Sp7 transcription factor): GOA
